Deleted entry
EC 3.4.21.33
Class: Hydrolases > Acting on peptide bonds (peptidases) > Serine endopeptidases

Comment
* Deleted entry: Entomophthora collagenolytic proteinase

History
* EC 3.4.21.33 created 1978, deleted 1992
